Possible Homo sapiens genes, matched automatically to the figure's text: AVPR2, SYK, KDR, CA12

Caption: Kyoto Encyclopedia of Genes and Genomes analysis of predicted pathways. There are 29 signaling pathways that can participate in the regulation of osteoarthritis.
Paper: Quercetin suppresses apoptosis of chondrocytes induced by IL-1β via inactivation of p38 MAPK signaling pathway. Xiang-Peng Wang, et al. Exp Ther Med. 2021 May;21(5):468. PMC7976442, F5
Pathway figure: Kyoto Encyclopedia of Genes and Genomes analysis of predicted pathways
